MNXR132888: methylamine dehydrogenase (amicyanin)

Reaction: Reduced acceptor (MNXM1102420) + benzaldehyde (MNXM371) + NH4(+) (MNXM729302) = benzylamine (MNXM3542) + Acceptor (MNXM8975) + H2O (WATER)
Not balanced or not checked.
EC numbers: 1.4.9.1 (methylamine dehydrogenase (amicyanin))

The same reaction in each source database:
- SABIO-RK 6700: H2O + Acceptor + Benzylamine = NH3 + Benzaldehyde + Reduced acceptor
